Organism: Parvibaculum lavamentivorans (strain DS-1 / DSM 13023 / NCIMB 13966)

Sub-pathway: AMP from IMP
Step 1 of 2: Adenylosuccinate synthetase, gene purA (Plav_2144), UniProt A7HV25, EC 6.3.4.4
  IMP + L-aspartate + GTP = N(6)-(1,2-dicarboxyethyl)-AMP + GDP + phosphate + 2 H(+) [RHEA:15753]
  Cofactors: Mg(2+)
  Location: Cytoplasm
  Evidence for the pathway: by sequence model

Pathway: AMP biosynthesis via de novo pathway (purine metabolism) in Parvibaculum lavamentivorans (strain DS-1 / DSM 13023 / NCIMB 13966).
